EC 2.4.1.92: (N-acetylneuraminyl)-galactosylglucosylceramide N-acetylgalactosaminyltransferase

Reaction catalysed:
- a ganglioside GM3 (d18:1(4E)) + UDP-N-acetyl-alpha-D-galactosamine = a ganglioside GM2 (d18:1(4E)) + UDP + H(+)
Other names: asialo-GM2 synthase; beta-1,4N-aetylgalactosaminyltransferase; GalNAc-T; ganglioside GM2 synthase; ganglioside GM3 acetylgalactosaminyltransferase; GM2/GD2-synthase; GM2 synthase; UDP acetylgalactosamine-(N-acetylneuraminyl)-D-galactosyl-D-glucosylceramide acetylgalactosaminyltransferase; UDP-N-acetylgalactosamine GM3 N-acetylgalactosaminyltransferase; uridine diphosphoacetylgalactosamine-acetylneuraminylgalactosylglucosylceramide acetylgalactosaminyltransferase; uridine diphosphoacetylgalactosamine-ganglioside GM3 acetylgalactosaminyltransferase; uridine diphosphoacetylgalactosamine-hematoside acetylgalactosaminyltransferase
Comments:
- Catalyzes the formation of the gangliosides (i.e. sialic-acid-containing glycosphingolipids) GM2, GD2 and SM2 from GM3, GD3 and SM3, respectively.
- Asialo-GM3 and lactosylceramide are also substrates, but glycoproteins and oligosaccharides are not substrates.
Class: Transferases (EC 2.-.-.-) > Glycosyltransferases (EC 2.4.-.-) > Hexosyltransferases (EC 2.4.1.-)
Rhea reactions: a ganglioside GM3 (d18:1(4E)) + UDP-N-acetyl-alpha-D-galactosamine = a ganglioside GM2 (d18:1(4E)) + UDP + H(+) (RHEA:12588)
Pathways recorded on its proteins:
- Sphingolipid metabolism (3)

Swiss-Prot proteins (3 in 3 organisms):
- Homo sapiens (Human): B4GALNT1 (Q00973)
- Mus musculus (Mouse): B4galnt1 (Q09200)
- Rattus norvegicus (Rat): B4galnt1 (Q10468)
